Pathway figure: Comparative genomics reveals insight into the phylogeny and habitat adaptation of novel Amycolatopsis species, an endophytic actinomycete associated with scab lesions on potato tubers
Paper: Comparative genomics reveals insight into the phylogeny and habitat adaptation of novel Amycolatopsis species, an endophytic actinomycete associated with scab lesions on potato tubers. Thippawan Wannawong, et al. Front Plant Sci. 2024;15:1346574. PMC11004387, F6

Caption: Genomic organization of mycothiol biosynthetic gene cluster (A) and biosynthetic pathway of mycothiol (B) in strain MEP2-6T. The structures were drawn using the ChemDraw program. Glc-6-P, glucose-6-phosphate; 1L-Ins-1-P-Ins-P, 1L-myo-inositol-1-phosphate; GlcNAc-Ins, 1-O-(2-acetamido-2-deoxy-α-D-glucopyranosyl)-D-myo-inositol; GlcN-Ins, 1-O-(2-amino-2-deoxy-α-D-glucopyranosyl)-D-myo-inositol; Cys-GlcN-Ins, 1-O-[2-[[(2R)-2-amino-3-mercapto-1-oxopropyl]amino]-2-deoxy-α-D-glucopyranosyl]-D-myo-inositol.
